Reaction class: C1a-C2a:*-*:C1b-C2b; C1a-C2a:*-*:C2b-C2b; C1b-C2b:*-*:C1a+C2y-C2a+C2y; C1y-C2y:*-*:C1a+C2y+C5x-C1a+C2y+C5x
KEGG reaction class RC01573 (atom-type changes at the reaction centre, the different atoms and the matched atoms)

## Substrate-product pairs
Biliverdin / (3Z)-Phycocyanobilin

## Reactions
Biliverdin + 4 Reduced ferredoxin <=> (3Z)-Phycocyanobilin + 4 Oxidized ferredoxin (R05817)

## Pathways
Porphyrin metabolism (rn00860)
Biosynthesis of secondary metabolites (rn01110)

## Orthologs
phycocyanobilin:ferredoxin oxidoreductase [EC:1.3.7.5] (K05371)
